Cefpodoxime proxetil (JP18/USP)
KEGG drug D00920
Also called: Vantin (TN)

## Properties
- Formula: C21H27N5O9S2
- Exact mass: 557.1250
- Mol weight: 557.60

## Efficacy
- Antibacterial, Cell wall biosynthesis inhibitor

## Targets
- penicillin binding protein

## Pathways of the targets
- Peptidoglycan biosynthesis (ko00550)

## Class
- Antibacterial
- DG01710  beta-Lactam antibiotic
- DG01714  Cephalosporin skeleton group
- DG01488  Cephem
- DG01776  Third-generation cephalosporin
- DG01804  Oxyimino beta-lactam

## Products
- CEFPODOXIME PROXETIL (Amici Pharmaceuticals), CEFPODOXIME PROXETIL (Amici Pharmaceuticals), CEFPODOXIME PROXETIL (Ascend Laboratories), CEFPODOXIME PROXETIL (Ascend Laboratories), CEFPODOXIME PROXETIL (Aurobindo Pharma Limited), CEFPODOXIME PROXETIL (Aurobindo Pharma Limited), CEFPODOXIME PROXETIL (Cronus Pharma LLC), CEFPODOXIME PROXETIL (Golden State Medical Supply), CEFPODOXIME PROXETIL (NorthStar Rx LLC), CEFPODOXIME PROXETIL (NorthStar Rx LLC), CEFPODOXIME PROXETIL (NuCare Pharmaceuticals), CEFPODOXIME PROXETIL (NuCare Pharmaceuticals), CEFPODOXIME PROXETIL (Rising Pharma Holdings), CEFPODOXIME PROXETIL (Sandoz)

## Classification
- Anatomical Therapeutic Chemical (ATC) classification > J ANTIINFECTIVES FOR SYSTEMIC USE > J01 ANTIBACTERIALS FOR SYSTEMIC USE > J01D OTHER BETA-LACTAM ANTIBACTERIALS > J01DD Third-generation cephalosporins > J01DD13 Cefpodoxime
- USP drug classification > Antibacterials > Beta-lactam, Cephalosporins > Cefpodoxime
- Therapeutic category of drugs in Japan > 6  Agents against pathologic organisms and parasites > 61  Antibiotics > 613  Acting mainly on gram-positive and gram-negative bacteria > 6132  Cephem antibioitics
- Drug groups > Antibacterial > DG01710  beta-Lactam antibiotic > DG01714  Cephalosporin skeleton group > DG01488  Cephem > DG00582  Cefpodoxime
- Drug groups > Antibacterial > DG01776  Third-generation cephalosporin > DG00582  Cefpodoxime
- Drug groups > Antibacterial > DG01804  Oxyimino beta-lactam > DG00582  Cefpodoxime
- Drug classes > Antibacterial > DG01488  Cephem
- Antimicrobials > Antibacterials > Cell wall biosynthesis inhibitor, beta-lactam > Third-generation cephalosporin
- Drugs listed in the Japanese Pharmacopoeia > Chemicals
- Prodrugs [br08324.html]

## Comment
- Active form of prodrug: Cefpodoxime
- Same as: C08115
- Therapeutic category: 6132
- ATC code: J01DD13
- Chemical structure group: DG00582
- Product (DG00582): D00920<JP/US>

## Cross-references
- CAS: 87239-81-4
- PubChem: 7847983
- LigandBox: D00920
- NIKKAJI: J227.713A
